One subsystem of Immanuel2024 - Bacillus subtilis Levan Biosynthesis (BioModels MODEL2504110001), a genome-scale metabolic model of Bacillus subtilis: 83 reactions and 76 genes.

1. 4 amino 4 deoxychorismate synthase, EC 2.6.1.85
   Chorismate + L_Glutamine -> 4 amino 4 deoxychorismate + L_Glutamate  (cytoplasm or Unknown)
   Genes: BG10137 and BG10138

2. 4 aminobenzoate synthase, EC 4.1.3.38
   4 amino 4 deoxychorismate -> 4_Aminobenzoate + H + Pyruvate  (cytoplasm or Unknown)
   Genes: BG10139

3. dihydropteroate synthase
   2 Amino 4 hydroxy 6 hydroxymethyl 7 8 dihydropteridine diphosphate + 4_Aminobenzoate -> Dihydropteroate + Diphosphate  (cytoplasm or Unknown)
   Genes: BG10140

4. dihydrofolate synthase, EC 6.3.2.12, 6.3.2.17
   ATP + Dihydropteroate + L_Glutamate -> ADP + 7 8 Dihydrofolate + H + Phosphate  (cytoplasm or Unknown)
   Genes: BG10322

5. dihydrofolate reductase
   7 8 Dihydrofolate + NADP+ <-> Folate + Nicotinamide adenine dinucleotide phosphate reduced  (cytoplasm or Unknown)
   Genes: BG10795

6. dihydrofolate reductase, EC 1.5.1.3
   7 8 Dihydrofolate + H + Nicotinamide adenine dinucleotide phosphate reduced <-> NADP+ + 5 6 7 8 Tetrahydrofolate  (cytoplasm or Unknown)
   Genes: BG10795

7. Lumped reaction for synthesis of pime
   2 H2O + H + Oxaloacetate + Pyruvate -> 3 O2 + Pimelate  (cytoplasm or Unknown)

8. 6 carboxyhexanoate CoA ligase, EC 6.2.1.14
   ATP + Coenzyme_A + Pimelate -> AMP + Pimeloyl_CoA + Diphosphate  (cytoplasm or Unknown)
   Genes: BG11529

9. 8 amino 7 oxononanoate synthase
   L_Alanine + H + Pimeloyl_CoA -> 8 Amino 7 oxononanoate + CO2 + Coenzyme_A  (cytoplasm or Unknown)
   Genes: BG11527

10. adenosylmethionine 8 amino 7 oxononanoate transaminase
   8 Amino 7 oxononanoate + S Adenosyl L methionine <-> S Adenosyl 4 methylthio 2 oxobutanoate + 7 8 Diaminononanoate  (cytoplasm or Unknown)
   Genes: BG11524

11. dethiobiotin synthase, EC 6.3.3.3
   ATP + CO2 + 7 8 Diaminononanoate -> ADP + Dethiobiotin + 3 H + Phosphate  (cytoplasm or Unknown)
   Genes: BG11526

12. Biotin synthase
   Dethiobiotin + 2 Sulfur -> Biotin + Hydrogen_sulfide + H  (cytoplasm or Unknown)
   Genes: BG11525

13. o succinylbenzoate CoA ligase, EC 6.2.1.26
   ATP + Coenzyme_A + o_Succinylbenzoate -> AMP + Diphosphate + O Succinylbenzoyl CoA  (cytoplasm or Unknown)
   Genes: BG10687

14. naphthoate synthase, EC 4.1.3.36
   O Succinylbenzoyl CoA -> Coenzyme_A + 1 4 Dihydroxy 2 naphthoate  (cytoplasm or Unknown)
   Genes: BG10686

15. 1 4 dihydroxy 2 naphthoate octaprenyltransferase
   1 4 Dihydroxy 2 naphthoate + all trans Heptaprenyl diphosphate + NAD+ -> 2 Demethylmenaquinone 7 + CO2 + Nicotinamide adenine dinucleotide reduced + Diphosphate  (cytoplasm or Unknown)
   Genes: BG10552

16. S adenosylmethione2 demthylmenaquinone methyltransferase menaquinone 7
   2 Demethylmenaquinone 7 + S Adenosyl L methionine + Nicotinamide adenine dinucleotide phosphate reduced -> S Adenosyl L homocysteine + Menaquinol_7 + NADP+  (cytoplasm or Unknown)
   Genes: BG10280

17. 4 amino 5 hydroxymethyl 2 methylpyrimidine synthetase
   5 amino 1 5 phospho D ribosyl imidazole + H2O -> 4 Amino 5 hydroxymethyl 2 methylpyrimidine + Glycolaldehyde + 0.5 O2 + Phosphate  (cytoplasm or Unknown)
   Genes: BG11246

18. hydroxymethylpyrimidine kinase ATP, EC 2.7.1.49
   4 Amino 5 hydroxymethyl 2 methylpyrimidine + ATP -> 4 Amino 2 methyl 5 phosphomethylpyrimidine + ADP + H  (cytoplasm or Unknown)
   Genes: BG13151 or BG10598

19. phosphomethylpyrimidine kinase, EC 2.7.4.7
   4 Amino 2 methyl 5 phosphomethylpyrimidine + ATP -> 2 Methyl 4 amino 5 hydroxymethylpyrimidine diphosphate + ADP  (cytoplasm or Unknown)
   Genes: BG10598 or BG13151

20. thiamine phosphate diphosphorylase, EC 2.5.1.3
   2 Methyl 4 amino 5 hydroxymethylpyrimidine diphosphate + 4 Methyl 5 2 phosphoethyl thiazole + H -> Diphosphate + Thiamin_monophosphate  (cytoplasm or Unknown)
   Genes: BG10572

21. thiamine phosphate kinase, EC 2.7.4.16
   ATP + Thiamin_monophosphate -> ADP + Thiamine_diphosphate  (cytoplasm or Unknown)
   Genes: BG10693

22. aspartate 1 decarboxylase, EC 4.1.1.11, 4.1.1.15
   L_Aspartate + H -> beta_Alanine + CO2  (cytoplasm or Unknown)
   Genes: BG11493

23. pantothenate synthase, EC 6.3.2.1
   beta_Alanine + ATP + R Pantoate -> AMP + H + R Pantothenate + Diphosphate  (cytoplasm or Unknown)
   Genes: BG11520

24. pantothenate kinase, EC 2.7.1.33
   ATP + R Pantothenate -> D 4 Phosphopantothenate + ADP + H  (cytoplasm or Unknown)
   Genes: BG11748

25. phosphopantothenate cysteine ligase, EC 6.3.2.5
   D 4 Phosphopantothenate + CTP + L_Cysteine -> N R 4 Phosphopantothenoyl L cysteine + CDP + H + Phosphate  (cytoplasm or Unknown)
   Genes: BG13388

26. phosphopantothenoylcysteine decarboxylase, EC 4.1.1.36
   N R 4 Phosphopantothenoyl L cysteine + H -> CO2 + Pantetheine 4 phosphate  (cytoplasm or Unknown)
   Genes: BG13388

27. pantetheine kinase
   ATP + Pantetheine <-> ADP + H + Pantetheine 4 phosphate  (cytoplasm or Unknown)
   Genes: BG11748

28. pantetheine phosphate adenylyltransferase
   ATP + H + Pantetheine 4 phosphate <-> Dephospho_CoA + Diphosphate  (cytoplasm or Unknown)
   Genes: BG13361

29. dephospho CoA kinase, EC 2.7.1.24
   ATP + Dephospho_CoA -> ADP + Coenzyme_A + H  (cytoplasm or Unknown)
   Genes: BG13824

30. L aspartate oxidase, EC 1.4.3.16
   L_Aspartate + O2 -> Hydrogen_peroxide + H + Iminoaspartate  (cytoplasm or Unknown)
   Genes: BG10867

31. quinolinate synthase, EC 2.5.1.72
   Dihydroxyacetone_phosphate + Iminoaspartate -> 2 H2O + Phosphate + Quinolinate  (cytoplasm or Unknown)
   Genes: BG12629

32. nicotinate nucleotide diphosphorylase carboxylating, EC 2.4.2.19
   2 H + 5 Phospho alpha D ribose 1 diphosphate + Quinolinate -> CO2 + Nicotinate D ribonucleotide + Diphosphate  (cytoplasm or Unknown)
   Genes: BG10868

33. nicotinate phosphoribosyltransferase
   Nicotinate D ribonucleotide + Diphosphate <-> H + Nicotinate + 5 Phospho alpha D ribose 1 diphosphate  (cytoplasm or Unknown)
   Genes: BG13966

34. nicotinate nucleotide adenylyltransferase, EC 2.7.7.1, 2.7.7.18
   ATP + H + Nicotinate D ribonucleotide <-> Deamino_NAD + Diphosphate  (cytoplasm or Unknown)
   Genes: BG11638

35. NAD synthase nh4, EC 6.3.1.5, 6.3.5.1
   ATP + Deamino_NAD + Ammonium -> AMP + H + NAD+ + Diphosphate  (cytoplasm or Unknown)
   Genes: BG10694

36. L aspartate oxidase
   L_Aspartate + H2O + O2 -> Hydrogen_peroxide + Ammonium + Oxaloacetate  (cytoplasm or Unknown)
   Genes: BG10867

37. 3 4 Dihydroxy 2 butanone 4 phosphate synthase, EC 4.1.99.12
   D Ribulose 5 phosphate -> 3 4 dihydroxy 2 butanone 4 phosphate + Formate + H  (cytoplasm or Unknown)
   Genes: BG10520

38. riboflavin synthase, EC 2.5.1.78, 2.5.1.9
   4 1 D Ribitylamino 5 aminouracil + 3 4 dihydroxy 2 butanone 4 phosphate -> 6 7 Dimethyl 8 1 D ribityl lumazine + 2 H2O + Phosphate  (cytoplasm or Unknown)
   Genes: BG10519 and BG10521

39. riboflavin synthase, EC 2.5.1.9
   2 6 7 Dimethyl 8 1 D ribityl lumazine -> 4 1 D Ribitylamino 5 aminouracil + Riboflavin  (cytoplasm or Unknown)
   Genes: BG10519 and BG10521

40. riboflavin kinase, EC 2.7.1.26
   ATP + Riboflavin -> ADP + flavin_mononucleotide + H  (cytoplasm or Unknown)
   Genes: BG11969 or BG11495

41. FMN adenylyltransferase
   ATP + flavin_mononucleotide + H <-> FAD + Diphosphate  (cytoplasm or Unknown)
   Genes: BG11495

42. dihydroneopterin aldolase
   2 Amino 4 hydroxy 6 D erythro 1 2 3 trihydroxypropyl 7 8 dihydropteridine -> 2 Amino 4 hydroxy 6 hydroxymethyl 7 8 dihydropteridine + Glycolaldehyde  (cytoplasm or Unknown)
   Genes: BG10141

43. 2 amino 4 hydroxy 6 hydroxymethyldihydropteridine diphosphokinase
   2 Amino 4 hydroxy 6 hydroxymethyl 7 8 dihydropteridine + ATP -> 2 Amino 4 hydroxy 6 hydroxymethyl 7 8 dihydropteridine diphosphate + AMP + H  (cytoplasm or Unknown)
   Genes: BG10142

44. glutamate 1 semialdehyde aminotransferase
   L Glutamate 1 semialdehyde -> 5 Amino 4 oxopentanoate  (cytoplasm or Unknown)
   Genes: BG10345 or BG11943

45. porphobilinogen synthase, EC 4.2.1.24
   2 5 Amino 4 oxopentanoate -> 2 H2O + H + Porphobilinogen  (cytoplasm or Unknown)
   Genes: BG10344

46. hydroxymethylbilane synthase, EC 2.5.1.61, 4.3.1.8
   H2O + 4 Porphobilinogen -> Hydroxymethylbilane + 4 Ammonium  (cytoplasm or Unknown)
   Genes: BG10342

47. uroporphyrinogen III synthase, EC 4.2.1.75
   Hydroxymethylbilane -> H2O + Uroporphyrinogen_III  (cytoplasm or Unknown)
   Genes: BG10343

48. uroporphyrinogen methyltransferase, EC 2.1.1.107
   2 S Adenosyl L methionine + Uroporphyrinogen_III -> 2 S Adenosyl L homocysteine + 2 H + dihydrosirohydrochlorin  (cytoplasm or Unknown)
   Genes: BG11098 or BG13380

49. sirohydrochlorin dehydrogenase NAD, EC 1.3.1.76
   NAD+ + dihydrosirohydrochlorin -> H + Nicotinamide adenine dinucleotide reduced + sirohydrochlorin  (cytoplasm or Unknown)
   Genes: BG13382

50. sirohydrochlorin ferrochetalase, EC 4.99.1.4
   Fe2 + sirohydrochlorin -> 2 H + Siroheme  (cytoplasm or Unknown)
   Genes: BG13381

51. uroporphyrinogen decarboxylase uroporphyrinogen III, EC 4.1.1.37
   4 H + Uroporphyrinogen_III -> 4 CO2 + Coproporphyrinogen_III  (cytoplasm or Unknown)
   Genes: BG10429

52. coproporphyrinogen oxidase, EC 1.3.3.3
   Coproporphyrinogen_III + 2 H + O2 -> 2 CO2 + 2 H2O + Protoporphyrinogen_IX  (cytoplasm or Unknown)
   Genes: BG11395 or BG12999

53. protoporphyrinogen oxidase, EC 1.3.3.4
   1.5 O2 + Protoporphyrinogen_IX -> 3 H2O + Protoporphyrin  (cytoplasm or Unknown)
   Genes: BG10431

54. Heme B synthesis reaction, EC 4.99.1.1
   Fe2 + Protoporphyrin -> H + Protoheme  (cytoplasm or Unknown)
   Genes: BG10430

55. Heme C synthase
   2 L_Cysteine + Protoheme -> 3 H + Heme_C  (cytoplasm or Unknown)

56. Heme D synthase
   2 H2O + Protoheme -> 5 H + Heme_D  (cytoplasm or Unknown)

57. GTP cyclohydrolase I, EC 3.5.4.16
   GTP + H2O -> 2 Amino 4 hydroxy 6 erythro 1 2 3 trihydroxypropyl dihydropteridine triphosphate + Formate + H  (cytoplasm or Unknown)
   Genes: BG10277

58. 6 pyruvoyltetrahydropterin synthase, EC 4.2.3.12
   2 Amino 4 hydroxy 6 erythro 1 2 3 trihydroxypropyl dihydropteridine triphosphate -> 6 Pyruvoyl 5 6 7 8 tetrahydropterin + Inorganic_triphosphate  (cytoplasm or Unknown)
   Genes: BG13313

59. GTP cyclohydrolase II
   GTP + 3 H2O -> 2 5 Diamino 6 hydroxy 4 5 phosphoribosylamino pyrimidine + Formate + 2 H + Diphosphate  (cytoplasm or Unknown)
   Genes: BG10520

60. diaminohydroxyphosphoribosylaminopyrimidine deaminase, EC 3.5.4.26
   2 5 Diamino 6 hydroxy 4 5 phosphoribosylamino pyrimidine + H2O + H -> 5 Amino 6 5 phosphoribosylamino uracil + Ammonium  (cytoplasm or Unknown)
   Genes: BG10518

61. 5 amino 6 5 phosphoribosylamino uracil reductase, EC 1.1.1.193
   5 Amino 6 5 phosphoribosylamino uracil + H + Nicotinamide adenine dinucleotide phosphate reduced -> 5 Amino 6 5 phosphoribitylamino uracil + NADP+  (cytoplasm or Unknown)
   Genes: BG10518

62. pyrimidine phosphatase, EC 3.1.3.-, 3.1.3.104
   5 Amino 6 5 phosphoribitylamino uracil + H2O -> 4 1 D Ribitylamino 5 aminouracil + Phosphate  (cytoplasm or Unknown)

63. trans hexaprenyltranstransferase, EC 2.5.1.-
   all trans Hexaprenyl diphosphate + Isopentenyl_diphosphate -> all trans Heptaprenyl diphosphate + Diphosphate  (cytoplasm or Unknown)
   Genes: BG10279 and BG10281

64. isochorismate synthase, EC 5.4.4.2
   Chorismate <-> Isochorismate  (cytoplasm or Unknown)
   Genes: BG10682 or BG11242

65. 2 succinyl 6 hydroxy 2 4 cyclohexadiene 1 carboxylate synthase, EC 2.2.1.9, 2.5.1.64, 4.1.1.71
   2_Oxoglutarate + H + Isochorismate -> 2 Succinyl 6 hydroxy 2 4 cyclohexadiene 1 carboxylate + CO2 + Pyruvate  (cytoplasm or Unknown)
   Genes: BG10683

66. O succinylbenzoate CoA synthase, EC 4.2.1.113
   2 Succinyl 6 hydroxy 2 4 cyclohexadiene 1 carboxylate -> H2O + o_Succinylbenzoate  (cytoplasm or Unknown)
   Genes: BG13847

67. isochorismatase, EC 3.3.2.1
   H2O + Isochorismate -> 2 3 Dihydro 2 3 dihydroxybenzoate + Pyruvate  (cytoplasm or Unknown)
   Genes: BG11241

68. 2 3 dihydro 2 3 dihydroxybenzoate dehydrogenase, EC 1.3.1.28
   2 3 Dihydro 2 3 dihydroxybenzoate + NAD+ <-> 2 3 Dihydroxybenzoate + H + Nicotinamide adenine dinucleotide reduced  (cytoplasm or Unknown)
   Genes: BG11019

69. 2 3 dihydroxybenzoyl adenylate synthase, EC 2.7.7.58
   2 3 Dihydroxybenzoate + ATP + H -> 2 3 Dihydroxybenzoyl adenylate + Diphosphate  (cytoplasm or Unknown)
   Genes: BG11020

70. 3 methyl 2 oxobutanoate hydroxymethyltransferase, EC 2.1.2.11
   3 Methyl 2 oxobutanoate + H2O + 5 10 Methylenetetrahydrofolate -> 2_Dehydropantoate + 5 6 7 8 Tetrahydrofolate  (cytoplasm or Unknown)
   Genes: BG11519

71. 2 dehydropantoate 2 reductase, EC 1.1.1.169
   2_Dehydropantoate + H + Nicotinamide adenine dinucleotide phosphate reduced -> NADP+ + R Pantoate  (cytoplasm or Unknown)
   Genes: BG13369

72. methylenetetrahydrofolate dehydrogenase NADP, EC 1.5.1.5
   5 10 Methylenetetrahydrofolate + NADP+ <-> 5 10 Methenyltetrahydrofolate + Nicotinamide adenine dinucleotide phosphate reduced  (cytoplasm or Unknown)
   Genes: BG11711

73. methenyltetrahydrofolate cyclohydrolase, EC 1.5.1.15, 3.5.4.9
   H2O + 5 10 Methenyltetrahydrofolate <-> 10_Formyltetrahydrofolate + H  (cytoplasm or Unknown)
   Genes: BG11711

74. formyltetrahydrofolate deformylase, EC 3.5.1.10
   10_Formyltetrahydrofolate + H2O -> Formate + H + 5 6 7 8 Tetrahydrofolate  (cytoplasm or Unknown)
   Genes: BG13237

75. 5 10 methylenetetrahydrofolate reductase NADP
   2 H + 5 10 Methylenetetrahydrofolate + Nicotinamide adenine dinucleotide phosphate reduced -> 5_Methyltetrahydrofolate + NADP+  (cytoplasm or Unknown)
   Genes: BG13115

76. Nicotinamide ribonucleotide phosphohydrolase
   H2O + NMN <-> Phosphate + N_Ribosylnicotinamide  (cytoplasm or Unknown)

77. nicotinamide nucleotide adenylyltransferase
   ATP + H + NMN <-> NAD+ + Diphosphate  (cytoplasm or Unknown)
   Genes: BG11638

78. nicotinamidase, EC 3.5.1.19
   H2O + Nicotinamide -> Nicotinate + Ammonium  (cytoplasm or Unknown)
   Genes: BG13965

79. 2 oxoglutarate decarboxylase, EC 4.1.1.71
   0.00138889 PM_OXGDC + 2_Oxoglutarate + H -> CO2 + Succinic_semialdehyde  (cytoplasm or Unknown)
   Genes: BG10683

80. Hydrolase Class RXN R02973, EC 3.5.1.92
   H2O + Pantetheine -> Cysteamine + R Pantothenate  (cytoplasm or Unknown)
   Genes: BG11789

81. pyridoxal 5 phsophate synthase
   Glyceraldehyde 3 phosphate + L_Glutamine + alpha D Ribose 5 phosphate -> Pyridoxal 5 phosphate + unknown_2  (cytoplasm or Unknown)
   Genes: BG10075 and BG10076

82. thiaminase, EC 3.5.99.2
   H2O + Thiamin -> 4 Amino 5 hydroxymethyl 2 methylpyrimidine + 4 Methyl 5 2 hydroxyethyl thiazole + H  (cytoplasm or Unknown)
   Genes: BG10791

83. hydroxyethylthiazole kinase, EC 2.7.1.50
   4 Methyl 5 2 hydroxyethyl thiazole + ATP -> 4 Methyl 5 2 phosphoethyl thiazole + ADP + H  (cytoplasm or Unknown)
   Genes: BG10571

Subsystem: Coenzymes and prosthetic groups